MNXR199014: reaction in the MetaNetX namespace

Reaction: CDP-choline (MNXM1103046) + G13200 (MNXM1566051) = CMP (MNXM1103302) + G13201 (MNXM1566052)
Not balanced or not checked.
Compounds:
- CDP-choline (MNXM1103046; chebi:58779), C14H25N4O11P2, charge -1, SMILES C[N+](C)(C)CCOP(=O)([O-])OP(=O)([O-])OC[C@H]1O[C@@H](N2C=CC(N)=NC2=O)[C@H](O)[C@@H]1O
- G13200 (MNXM1566051; keggG:G13200)
- CMP (MNXM1103302; chebi:60377), C9H12N3O8P, charge -2, SMILES NC1=NC(=O)N([C@@H]2O[C@H](COP(=O)([O-])[O-])[C@@H](O)[C@H]2O)C=C1
- G13201 (MNXM1566052; keggG:G13201)
EC numbers: 2.7.8.-

The same reaction in each source database:
- KEGG R12822: CDP-choline + G13200 <=> CMP + G13201
